A drug

Properties
- Formula: C13H21N3O
- Exact mass: 235.1685
- Mol weight: 235.33

Efficacy
- Antiarrhythmic, Sodium channel blocker

Targets
- SCN1A
- SCN2A
- SCN3A
- SCN4A
- SCN5A
- SCN8A
- SCN9A
- SCN10A
- SCN11A

Pathways of the targets
- Adrenergic signaling in cardiomyocytes (hsa04261)
- Dopaminergic synapse (hsa04728)

Metabolism
- Enzyme: NAT
- Transporter: SLC22A1, SLC22A2, SLC47A1, SLC47A2

Class
- Cardiovascular agent
- DG01653  Antiarrhythmics
- DG01652  Class I antiarrhythmic agent
- DG01649  Class Ia antiarrhythmic agent
- Metabolizing enzyme substrate
- DG02928  NAT substrate
- Transporter substrate
- DG02858  SLC22A1 substrate
- DG02854  SLC22A2 substrate
- DG02964  SLC47A1 substrate
- DG03002  SLC47A2 substrate

The drug described above: Procainamide (INN)
KEGG drug D08421

Classification
- Anatomical Therapeutic Chemical (ATC) classification > C CARDIOVASCULAR SYSTEM > C01 CARDIAC THERAPY > C01B ANTIARRHYTHMICS, CLASS I AND III > C01BA Antiarrhythmics, class Ia > C01BA02 Procainamide
- Drug groups > Cardiovascular agent > DG01653  Antiarrhythmics > DG01652  Class I antiarrhythmic agent > DG01649  Class Ia antiarrhythmic agent > DG00193  Procainamide
- Drug groups > Metabolizing enzyme substrate > DG02928  NAT substrate > DG00193  Procainamide
- Drug groups > Transporter substrate > DG02858  SLC22A1 substrate > DG00193  Procainamide
- Drug groups > Transporter substrate > DG02854  SLC22A2 substrate > DG00193  Procainamide
- Drug groups > Transporter substrate > DG02964  SLC47A1 substrate > DG00193  Procainamide
- Drug groups > Transporter substrate > DG03002  SLC47A2 substrate > DG00193  Procainamide
- Target-based classification of drugs > Ion channels > Voltage-gated ion channels > Sodium channels > SCN1A
- Target-based classification of drugs > Ion channels > Voltage-gated ion channels > Sodium channels > SCN2A
- Target-based classification of drugs > Ion channels > Voltage-gated ion channels > Sodium channels > SCN3A
- Target-based classification of drugs > Ion channels > Voltage-gated ion channels > Sodium channels > SCN4A
- Target-based classification of drugs > Ion channels > Voltage-gated ion channels > Sodium channels > SCN5A
- Target-based classification of drugs > Ion channels > Voltage-gated ion channels > Sodium channels > SCN8A
- Target-based classification of drugs > Ion channels > Voltage-gated ion channels > Sodium channels > SCN9A
- Target-based classification of drugs > Ion channels > Voltage-gated ion channels > Sodium channels > SCN10A
- Target-based classification of drugs > Ion channels > Voltage-gated ion channels > Sodium channels > SCN11A
- Drug metabolizing enzymes and transporters [br08309.html] > Drug metabolizing enzymes
- Drug metabolizing enzymes and transporters [br08309.html] > Drug transporters
- Pharmacogenomic biomarkers [br08341.html] > Polymorphisms and mutations affecting drug response

Comment
- Same as: C07401
- ATC code: C01BA02
- Chemical structure group: DG00193
- Product (DG00193): D00477<JP/US>

Cross-references
- CAS: 51-06-9
- PubChem: 96025107
- ChEBI: 8428
- LigandBox: D08421
- J-GLOBAL: J4.110F
